Fatty acid biosynthesis in Tropheryma whipplei (strain TW08/27) (Whipple's bacillus)

Class: Lipid metabolism

Member: Acyl carrier protein, gene acpP (TW518), UniProt Q83NH7
  Location: Cytoplasm
  Function: Carrier of the growing fatty acid chain in fatty acid biosynthesis.
  Evidence for the pathway: by sequence model
Member: Beta-ketoacyl-[acyl-carrier-protein] synthase III, gene fabH (TW517), UniProt P64117, EC 2.3.1.180
  malonyl-[ACP] + acetyl-CoA + H(+) = 3-oxobutanoyl-[ACP] + CO2 + CoA [RHEA:12080]
  Location: Cytoplasm
  Evidence for the pathway: by similarity
